Reactions of EC class 4.1.99 outside named pathways (BKMS-react)

1. (1E,4S,5E,7R)-germacra-1(10),5-dien-11-ol + H2O = (-)-geosmin + acetone
   enzyme: geosmin synthase (EC 4.1.99.16)
   note: natural substrates
   ids: MetaCyc RXN-12237; BRENDA BR49542
2. S-benzyl-D-cysteine + H2O = benzyl hydrosulfide + pyruvate + NH3
   enzyme: tryptophanase (EC 4.1.99.1)
   note: natural substrates
   ids: MetaCyc RXN-19560; SABIO-RK 7177; BRENDA BS363509,BS382769
3. S-ethyl-L-cysteine + H2O = ethanethiol + NH3 + 2-oxopropanoate
   enzyme: tryptophanase (EC 4.1.99.1); tyrosine phenol-lyase (EC 4.1.99.2)
   note: natural substrates
   ids: MetaCyc RXN-19562; SABIO-RK 7176; BRENDA BS380292
4. J-109303 + beta-D-glucose = J-109384 + H2O
   enzyme:  (EC 4.1.99)
   note: natural substrates
   ids: MetaCyc RXN-10860; BRENDA BS409614
5. C-terminal [mycofactocin precursor peptide]-glycyl-3-amino-5-[(4-hydroxyphenyl)methyl]-4,4-dimethylpyrrolidin-2-one + 5'-deoxyadenosine + L-methionine + A = C-terminal [mycofactocin precursor peptide]-glycyl-L-valyl-4-[2-aminoethenyl]phenol + S-adenosyl-L-methionine + AH2
   enzyme: 3-amino-5-[(4-hydroxyphenyl)methyl]-4,4-dimethylpyrrolidin-2-one synthase (EC 4.1.99.26)
   note: natural substrates, generic, protein
   ids: BRENDA BR53246
6. beta-chloro-L-Ala + H2O = pyruvate + Cl- + NH4+
   enzyme: tryptophanase (EC 4.1.99.1); tyrosine phenol-lyase (EC 4.1.99.2)
   note: unclear reaction; natural substrates
   ids: KEGG R01032; SABIO-RK 1320; BRENDA BS1311
7. L-tyrosine + S-adenosyl-L-methionine + reduced acceptor = 2-iminoacetate + 4-methylphenol + 5'-deoxyadenosine + L-methionine + acceptor + 2 H+
   enzyme: 2-iminoacetate synthase (EC 4.1.99.19)
   note: natural substrates, generic
   ids: BRENDA BS417199
8. L-Tyrosine <=> Phenol + Dehydroalanine
   enzyme: tyrosine phenol-lyase (EC 4.1.99.2)
   note: natural substrates
   ids: MetaCyc RXN-15579
9. (5R)-5,6-dihydro-5-(thymidin-7-yl)thymidine = thymidylyl-(3'-5')-thymidylate
   enzyme: spore photoproduct lyase (EC 4.1.99.14)
   note: natural substrates
   ids: SABIO-RK 13501; BRENDA BS427240
10. Cyclobutadipyrimidine <=> 2 Pyrimidine 5'-deoxynucleotide
   enzyme: deoxyribodipyrimidine photo-lyase (EC 4.1.99.3)
   note: general reaction (see R08765); natural substrates, nucleotide
   ids: KEGG R00034
11. trans,trans-Farnesyl diphosphate + 2 H2O <=> Geosmin + Diphosphate + Acetone
   enzyme: geosmin synthase (EC 4.1.99.16)
   note: multi-step reaction (see R07647+R09487); natural substrates, multi-step reaction
   ids: KEGG R08543
12. Thymine dimer <=> Two thymine residues (in DNA)
   enzyme: deoxyribodipyrimidine photo-lyase (EC 4.1.99.3)
   note: requiring visible light for lyase-reaction (ec 4.1.99.3)   requiring UV-radiation for dimerization (non-enzymatic); natural substrates, nucleotide
   ids: KEGG R08765
13. Long-chain aldehyde <=> Alkane + CO
   enzyme: aldehyde oxygenase (deformylating) (EC 4.1.99.5)
   note: natural substrates
   ids: 
14. dimer of non-adjacent 2'-deoxycytidine and thymidine in DNA + hnu = 2'-deoxycytidine in DNA + thymidine in DNA
   enzyme: deoxyribodipyrimidine photo-lyase (EC 4.1.99.3)
   note: natural substrates, generic, nucleotide
   ids: MetaCyc DEOXYRIBODIPYRIMIDINE-PHOTOLYASE-RXN
15. (6-4) photoproduct (in DNA) + hnu = two adjacent pyrimidine nucleosides in DNA
   enzyme: (6-4)DNA photolyase (EC 4.1.99.13)
   note: natural substrates, generic, nucleotide
   ids: MetaCyc RXN-10771
16. (5R)-5,6-dihydro-5-(thymidin-7-yl)thymidine (in DNA) = two adjacent thymidines in DNA
   enzyme: spore photoproduct lyase (EC 4.1.99.14)
   note: natural substrates, nucleotide
   ids: MetaCyc RXN-11051
17. 1-heptanal + H2O = hexane + formate + H+
   enzyme:  (EC 4.1.99)
   note: natural substrates
   ids: MetaCyc RXN-13286
18. emodin = hypericin + H2O
   enzyme:  (EC 4.1.99)
   note: this is the overall reaction catalyzed by the Hyp-1 protein; natural substrates
   ids: MetaCyc RXN-13546
19. octadecanal + reduced [NADPH-hemoprotein reductase] + dioxygen = heptadecane + oxidized [NADPH-hemoprotein reductase] + CO2 + H2O
   enzyme:  (EC 4.1.99)
   note: natural substrates, generic, protein
   ids: MetaCyc RXN-15324
20. cyclobutane dimer of non-adjacent thymidines in DNA + hnu = thymidine in DNA
   enzyme: deoxyribodipyrimidine photo-lyase (EC 4.1.99.3)
   note: natural substrates, generic, nucleotide
   ids: MetaCyc RXN-19025
21. dimer of non-adjacent 2'-deoxycytidines in DNA + hnu = 2'-deoxycytidine in DNA
   enzyme: deoxyribodipyrimidine photo-lyase (EC 4.1.99.3)
   note: natural substrates, generic, nucleotide
   ids: MetaCyc RXN-19026
22. thymine-thymine (6-4) photoproduct in DNA + hnu = two adjacent thymidines in DNA
   enzyme: (6-4)DNA photolyase (EC 4.1.99.13)
   note: natural substrates, generic, nucleotide
   ids: MetaCyc RXN-19239
23. thymine-cytidine (6-4) photoproduct in DNA + hnu = adjacent thymidine-2'-deoxycytidine in DNA
   enzyme: (6-4)DNA photolyase (EC 4.1.99.13)
   note: natural substrates, generic, nucleotide
   ids: MetaCyc RXN-19240
24. cytosine-cytosine (6-4) photoproduct in DNA + hnu = two adjacent 2'-deoxycytidines in DNA
   enzyme: (6-4)DNA photolyase (EC 4.1.99.13)
   note: natural substrates, generic, nucleotide
   ids: MetaCyc RXN-19241
25. dimer of adjacent pyrimidine nucleosides in DNA + hnu = two adjacent pyrimidine nucleosides in DNA
   enzyme: deoxyribodipyrimidine photo-lyase (EC 4.1.99.3)
   note: natural substrates, generic, nucleotide
   ids: MetaCyc RXN-19243
26. dimer of non-adjacent pyrimidine nucleosides in DNA + hnu = pyrimidine nucleoside in DNA
   enzyme: deoxyribodipyrimidine photo-lyase (EC 4.1.99.3)
   note: natural substrates, generic, nucleotide
   ids: MetaCyc RXN-19244
27. dimer of non-adjacent thymidine and 2'-deoxycytidine in DNA + hnu = 2'-deoxycytidine in DNA + thymidine in DNA
   enzyme: deoxyribodipyrimidine photo-lyase (EC 4.1.99.3)
   note: natural substrates, generic, nucleotide
   ids: MetaCyc RXN-19248
28. 3''-dehydropuerarin = (2R,3R)-3,5-dihydroxy-2-(hydroxymethyl)-2,3-dihydropyran-4-one + daidzein
   enzyme:  (EC 4.1.99)
   note: natural substrates
   ids: MetaCyc RXN-23264
29. peptide containing Xaa-Tyr-Gly motif + S-adenosyl-L-methionine + reduced two electron carrier = peptide containing 2-oxo-beta-amino acid-Gly + tyramine + 5'-deoxyadenosine + L-methionine + oxidized electron carrier
   enzyme:  (EC 4.1.99)
   note: natural substrates, generic
   ids: MetaCyc RXN-23293
30. 5-amino-1-(5-phospho-beta-D-ribosyl)imidazole + S-adenosyl-L-methionine + reduced acceptor = 5-hydroxybenzimidazole + 5'-deoxyadenosine + L-methionine + formate + NH3 + phosphate + oxidized acceptor
   enzyme: 5-hydroxybenzimidazole synthase (EC 4.1.99.23)
   note: natural substrates, generic
   ids: BRENDA BR52270
31. GTP = (8S)-3',8-cyclo-7,8-dihydroguanosine 5'-triphosphate
   enzyme: GTP 3',8-cyclase (EC 4.1.99.22)
   note: natural substrates
   ids: BRENDA BS427454
32. T(6-4)T photoproduct (in DNA) = 2 thymine residues (in DNA)
   enzyme: (6-4)DNA photolyase (EC 4.1.99.13)
   note: natural substrates, generic, nucleotide
   ids: BRENDA BS390334
33. long-chain aldehyde + O2 + 2 NADPH + 2 H+ = alkane + formate + H2O + 2 NADP+
   enzyme: aldehyde oxygenase (deformylating) (EC 4.1.99.5)
   note: natural substrates, generic
   ids: BRENDA BS427475
34. a long-chain aldehyde + O2 + 2 NADPH + 2 H+ = an alkane + formate + H2O + 2 NADP+
   enzyme: aldehyde oxygenase (deformylating) (EC 4.1.99.5)
   note: natural substrates, generic
   ids: BRENDA BS444192
35. 5,6-dihydro-5-(thymidin-7-yl)thymidine (in double helical DNA) = thymidylyl-(3'-5')-thymidylate (in DNA)
   enzyme: spore photoproduct lyase (EC 4.1.99.14)
   note: natural substrates, generic, nucleotide, protein
   ids: BRENDA BS417864
36. C-terminal [mycofactocin precursor peptide MftA]-glycyl-3-amino-5-[(4-hydroxyphenyl)methyl]-4,4-dimethylpyrrolidin-2-one + 5'-deoxyadenosine + L-methionine + A = C-terminal [mycofactocin precursor peptide]-glycyl-L-valyl-4-[2-aminoethenyl]phenol + S-adenosyl-L-methionine + AH2
   enzyme: 3-amino-5-[(4-hydroxyphenyl)methyl]-4,4-dimethylpyrrolidin-2-one synthase (EC 4.1.99.26)
   note: natural substrates, generic
   ids: BRENDA BS458586
37. GTP + S-adenosyl-L-methionine + reduced electron acceptor = (8S)-3',8-cyclo-7,8-dihydroguanosine 5'-triphosphate + 5'-deoxyadenosine + L-methionine + oxidized electron acceptor
   enzyme: GTP 3',8-cyclase (EC 4.1.99.22)
   note: natural substrates, generic
   ids: BRENDA BR51777
38. (5R)-5,6-dihydro-5-(thymidin-7-yl)thymidine (in double helical DNA) + S-adenosyl-L-methionine + 2 H+ = thymidylyl-(3'-5')-thymidylate (in DNA) + 5'-deoxyadenosine + L-methionine
   enzyme: spore photoproduct lyase (EC 4.1.99.14)
   note: natural substrates, nucleotide, protein
   ids: BRENDA BS417823
39. (6-4) photoproduct (in DNA) = 2 pyrimidine residues (in DNA)
   enzyme: (6-4)DNA photolyase (EC 4.1.99.13)
   note: natural substrates, nucleotide
   ids: BRENDA BR48937
40. cyclobutadipyrimidine (in DNA) = 2 pyrimidine residues (in DNA)
   enzyme: (6-4)DNA photolyase (EC 4.1.99.13); deoxyribodipyrimidine photo-lyase (EC 4.1.99.3)
   note: natural substrates, nucleotide
   ids: BRENDA BR3381
41. (5R)-5,6-dihydro-5-(thymidin-7-yl)thymidine (in double-helical DNA) = thymidylyl-(3'->5')-thymidylate (in double-helical DNA)
   enzyme: spore photoproduct lyase (EC 4.1.99.14)
   note: natural substrates, protein
   ids: BRENDA BR49036